Expression Level Drives the Pattern of Selective Constraints along the Insulin/Tor Signal Transduction Pathway in Caenorhabditis
Expression Level Drives the Pattern of Selective Constraints along the Insulin/Tor Signal Transduction Pathway in Caenorhabditis. Richard Jovelin, et al. Genome Biol Evol. 2011;3:715-722. PMC3157841, F1

(A) Activation of the IS pathway negatively regulates the transcription factor DAF-16 by preventing its entry in the nucleus. The IS pathway interacts with multiple signal transduction pathways. Redrawn following (), with modifications to include additional interactions specified in and . (B) Linear graph of the insulin/Tor pathway used to investigate the impact of the pathway structure on nucleotide divergence. Here, we focus on proteins that mediate signal transduction in response to stimuli detected by the insulin receptor DAF-2.

Text mining of the figure suggests these Homo sapiens genes: IST1, AKT2, PDK1, AKT1, SGK1
